sulfosungeidine E = sungeidine B + sulfate + H(+)
Rhea reaction RHEA:79835

Left side:
- sulfosungeidine E: CHEBI:230533; formula C30H22NO7S2, charge -1; SMILES CC1=CC(=O)[C@H]2c3ccccc3[C@H]3[C@@H]1[C@@H]2CN3c1ccc2c3c(c4c(cc13)C=C[C@@H](O)[C@@H]4OS(=O)(=O)[O-])SC2=O
Right side:
- sungeidine B: CHEBI:220871; formula C30H21NO3S, charge 0; SMILES CC1=CC(=O)[C@H]2c3ccccc3[C@H]3[C@@H]1[C@@H]2CN3c1ccc2c3c(c4cc(O)ccc4cc13)SC2=O
- sulfate: CHEBI:16189; formula O4S, charge -2; SMILES O=S(=O)([O-])[O-]
- H(+) [hydron]: CHEBI:15378; formula H, charge 1; SMILES [H+]
Reaction SMILES (left to right): CC1=CC(=O)[C@H]2C3=C(C=CC=C3)[C@H]3[C@@H]1[C@@H]2CN3C1=C2C=C3C=C[C@@H](O)[C@H](OS(=O)(=O)[O-])C3=C3SC(=O)C(=C23)C=C1>>CC1=CC(=O)[C@H]2C3=C(C=CC=C3)[C@H]3[C@@H]1[C@@H]2CN3C1=CC=C2C(=O)SC3=C2C1=CC1=CC=C(O)C=C13.O=S(=O)([O-])[O-].[H+]
Status: approved, chemically balanced.
Comment: This reaction can occur spontaneously.

Literature: PMID:31922407
